3-oxo-(19Z,22Z,25Z,28Z,31Z)-tetratriacontapentaenoyl-CoA (cpd40401) in ModelSEED biochemistry

formula C55H86N7O18P3S, charge -4; SMILES CC/C=C\C/C=C\C/C=C\C/C=C\C/C=C\CCCCCCCCCCCCCCCC(=O)CC(=O)SCCNC(=O)CCNC(=O)[C@H](O)C(C)(C)COP(=O)([O-])OP(=O)([O-])OC[C@H]1O[C@@H](n2cnc3c(N)ncnc32)[C@H](O)[C@@H]1OP(=O)([O-])[O-]; InChIKey GIBNFNNIFHXPAH-QHRZQZEYSA-J

Synonyms: (19Z,22Z,25Z,28Z,31Z)-3-ketotetratriacontapentaenoyl-CoA(4-); (19Z,22Z,25Z,28Z,31Z)-3-ketotetratriacontapentaenoyl-coenzyme A(4-); (19Z,22Z,25Z,28Z,31Z)-3-oxotetratriacontapentaenoyl-coenzyme A(4-); 3'-phosphonatoadenosine 5'-{3-[(3R)-3-hydroxy-2,2-dimethyl-4-({3-[(2-{[(19Z,22Z,25Z,28Z,31Z)-3-oxotetratriaconta-19,22,25,28,31-pentaenoyl]sulfanyl}ethyl)amino]-3-oxopropyl}amino)-4-oxobutyl] diphosphate}; 3-keto-(19Z,22Z,25Z,28Z,31Z)-tetratriacontapentaenoyl-CoA(4-); 3-oxo-(19Z,22Z,25Z,28Z,31Z)-tetratriacontapentaenoyl-CoA(4-); 3-oxo-19cis,22cis,25cis,28cis,31cis-tetratriacontapentaenoyl-CoA(4-); 3-oxo-C34:5(omega-3)-CoA(4-)

ChEBI 74249

Formed in:
- H+ + Malonyl-CoA + (17Z,20Z,23Z,26Z,29Z)-dotriacontapentaenoyl-CoA <=> CoA + CO2 + 3-oxo-(19Z,22Z,25Z,28Z,31Z)-tetratriacontapentaenoyl-CoA (rxn50556)
Consumed in:
- NADPH + H+ + 3-oxo-(19Z,22Z,25Z,28Z,31Z)-tetratriacontapentaenoyl-CoA <=> NADP + (3R)-hydroxy-(19Z,22Z,25Z,28Z,31Z)-tetratriacontapentaenoyl-CoA (rxn51003)